Caption: (A) Abundance of archaeal (blue) and bacterial (red) enzymes (n = 3) involved in carbon metabolism, grouped and numbered according to the respective reactions (Table ). Outer circle, solid phase; middle circle, liquid phase; inner circle, rumen fluid. Purple, compounds identified by NMR. The percentage of total LFQ-values of groups involved in (B) the Embden-Meyerhof-Parnas pathway (5, 19, 27, 30, 32, 39, 41, 44, 48, 54), (C) citrate cycle (11, 14, 17, 33, 38, 47, 57) and (D) pentose phosphate pathway (29, 31, 45, 48). RF, rumen fluid; LP, liquid phase; SP, solid phase.
Paper: A Structural and Functional Elucidation of the Rumen Microbiome Influenced by Various Diets and Microenvironments. Simon Deusch, et al. Front Microbiol. 2017;8:1605. PMC5573736, F6
Pathway figure: Abundance of archaeal (blue) and bacterial (red) enzymes (n = 3) involved in carbon metabolism, grouped and numbered according to the respective reactions (Table )
